Molecular basis of Barrett's oesophagus and oesophageal adenocarcinoma
Molecular basis of Barrett's oesophagus and oesophageal adenocarcinoma. R C Fitzgerald. Gut. 2006 Dec;55(12):1810-1818. PMC1856460, F5

The chronic injury imposed on the oesophageal epithelium as a result of gastrooesophageal reflux may result in non‐specific DNA damage, resulting in an increased propensity for further genetic abnormalities predisposing to cancer. Abnormalities in the tumour suppressor gene p53 are common in the progression of Barrett's oesophagus. Changes in this pathway will prevent the cellular checking mechanisms, that normally prevent the perpetuation of genetic errors (green type depicts the normal cellular response and red type the abnormal response). GORD, gastro‐oesophageal reflux disease.
